# LacR - Streptococcaceae

Organism: Streptococcaceae
Source: RegPrecise 3
Regulator type: Transcription factor
Regulation mode: repressor
Genomes: Streptococcus pyogenes M1 GAS (7 genes); Streptococcus pneumoniae TIGR4 (5 genes); Streptococcus agalactiae 2603V/R (9 genes); Streptococcus mutans UA159 (7 genes); Streptococcus uberis 0140J (15 genes); Lactococcus lactis subsp. cremoris SK11 (7 genes); Streptococcus mitis B6 (9 genes); Streptococcus sanguinis SK36 (10 genes); Streptococcus suis 05ZYH33 (9 genes); Streptococcus gordonii str. Challis substr. CH1 (7 genes); Streptococcus dysgalactiae subsp. equisimilis GGS_124 (4 genes); Streptococcus equi subsp. zooepidemicus MGCS10565 (10 genes); Streptococcus gallolyticus UCN34 (15 genes)
Most common sites: AAATAACAA-(1)-AACAAACAA, ATGTTTGTT-(1)-TTGTTTTGT, TTGTTAATT-(1)-TTGTTTTTT, AACAAAATA-(1)-ACAAAACAA, ACAAAACAA-(1)-AACAAACAT, ATTTTTGTT-(1)-TTGTTTTAT

Regulated gene orthologs, most conserved first:
- lacA (Galactose-6-phosphate isomerase, LacA subunit (EC 5.3.1.26)): 12 of 13 genomes (SPy1708, SP_1193, SAG1931, SMU.1496, SUB0793, LACR_D06, smi_1026, SSA_1699, SSU05_1043, SGO_1526, Sez_0453, GALLO_0177)
- lacR (Lactose utilization transcriptional regulator LacR, DeoR family): 11 of 13 genomes (SPy1712, SP_1182, SAG1936, SUB1461, LACR_D07, smi_1041, SSA_1701, SSU05_1045, SDEG_1767, Sez_0452, GALLO_0176)
- lacB (Galactose-6-phosphate isomerase, LacB subunit (EC 5.3.1.26)): 11 of 13 genomes (SP_1192, SAG1930, SMU.1495, SUB0794, LACR_D05, smi_1027, SSA_1698, SSU05_1042, SGO_1525, Sez_0454, GALLO_0178)
- lacC (Tagatose-6-phosphate kinase (EC 2.7.1.144)): 11 of 13 genomes (SP_1191, SAG1929, SMU.1494, SUB0795, LACR_D04, smi_1028, SSA_1697, SSU05_1041, SGO_1524, Sez_0455, GALLO_0179)
- lacD (Tagatose 1,6-diphosphate aldolase (EC 4.1.2.40)): 11 of 13 genomes (SP_1190, SAG1928, SMU.1493, SUB0796, LACR_D03, smi_1029, SSA_1696, SSU05_1040, SGO_1523, Sez_0456, GALLO_0180)
- gatA (Galactose-specific PTS, EIIA component (EC 2.7.1.69)): 7 of 13 genomes (SPy1711, SAG1935, SUB1460, smi_1022, SGO_1522, SDEG_1766, GALLO_0181)
- gatB (Galactose-specific PTS, EIIB component (EC 2.7.1.69)): 7 of 13 genomes (SPy1710, SAG1934, SUB1459, smi_1023, SGO_1521, SDEG_1765, GALLO_0182)
- gatC (Galactose-specific PTS, EIIC component (EC 2.7.1.69)): 7 of 13 genomes (SPy1709, SAG1933, SUB1458, smi_1024, SGO_1520, SDEG_1764, GALLO_0183)
- lacF (Lactose-specific PTS, EIIA component (EC 2.7.1.69)): 7 of 13 genomes (SMU.1492, SUB1451, LACR_D02, SSA_1694, SSU05_1038, Sez_0459, GALLO_1047)
- lacE (Lactose-specific PTS, EIIBC component (EC 2.7.1.69)): 6 of 13 genomes (SMU.1491, LACR_D01, SSA_1693, SSU05_1037, Sez_0460, GALLO_1048)
- lacT (Lactose utilization transcriptional antiterminator LacT, BglG family): 5 of 13 genomes (SUB1452, SSA_1695, SSU05_1039, Sez_0458, GALLO_1046)
- lacG (6-phospho-beta-galactosidase (EC 3.2.1.85)): 4 of 13 genomes (SMU.1490, SSA_1692, Sez_0461, GALLO_1049)
- lacX (Predicted aldose 1-epimerase): 3 of 13 genomes (SAG1927, SUB1453, smi_1025)
- SSA_1700 (Hypothetical protein): 1 of 13 genomes (SSA_1700)
- SSU05_1044 (Hypothetical protein): 1 of 13 genomes (SSU05_1044)
- Sez_0457 (Hypothetical protein): 1 of 13 genomes (Sez_0457)

Biological process: Lactose utilization; Galactose utilization
Effector: D-galactose-6-phosphate
Regulator family: DeoR
